Pathway: 7-cyano-7-deazaguanine biosynthesis
Organism: Alcanivorax borkumensis (strain ATCC 700651 / DSM 11573 / NCIMB 13689 / SK2)

Class: Purine metabolism

Member: 7-cyano-7-deazaguanine synthase, gene queC (ABO_0762), UniProt Q0VRI8, EC 6.3.4.20
  7-carboxy-7-carbaguanine + NH4(+) + 2 ATP => 7-cyano-7-carbaguanine + 2 AMP + 2 diphosphate + 2 H(+) [RHEA:27982]
  7-carboxy-7-carbaguanine + ATP + H(+) => 7-carboxyadenylyl-7-carbaguanine + diphosphate [RHEA:85175]
  7-carboxyadenylyl-7-carbaguanine + NH4(+) => 7-amido-7-carbaguanine + AMP + 2 H(+) [RHEA:85179]
  7-amido-7-carbaguanine + ATP => 7-iminomethyladenylyl-7-carbaguanine + diphosphate [RHEA:85183]
  7-iminomethyladenylyl-7-carbaguanine => 7-cyano-7-carbaguanine + AMP + H(+) [RHEA:85187]
  Cofactors: Zn(2+)
  Function: Catalyzes the ATP-dependent conversion of 7-carboxy-7-deazaguanine (CDG) to 7-cyano-7-deazaguanine (preQ(0)).
  Evidence for the pathway: by sequence model
